Drug group: Vinblastine
KEGG drug group DG00689

Class
* Antineoplastic
* DG01965  Vinca alkaloid antineoplastic
* Metabolizing enzyme substrate
* DG01633  CYP3A/CYP3A4 substrate
* DG02913  CYP3A4 substrate

Members
* D08675  Vinblastine (INN)
* D01068  Vinblastine sulfate (JP19/USP)  <JP/US>

Comment
* ATC code: L01CA01
